Organism: Homo sapiens
Location: Cell membrane; Single-pass type I membrane protein
General function: Involved in calcium ion binding
Specific function: Potential calcium-dependent cell-adhesion protein. May be involved in the establishment and maintenance of specific neuronal connections in the brain
Domains: Cadherin (PF00028), Cadherin_2 (PF08266)

## Associated metabolites
Calcium

## Gene Ontology
Component: cell part; membrane; plasma membrane
Function: ion binding; cation binding; metal ion binding; binding; calcium ion binding
Process: cellular process; cell adhesion; cell-cell adhesion; homophilic cell adhesion

## References
PMID 15489334, PMID 12665801, PMID 15372022, PMID 10380929

Protein: Protocadherin alpha-2 (gene PCDHA2, UniProt Q9Y5H9, HMDBP07879, locus 5q31); also called PCDH-alpha-2